Organism: Escherichia coli K-12 MG1655
General function: cell adhesion
Specific function: Part of the yadCKLM-htrE-yadVN fimbrial operon. Could contribute to adhesion to various surfaces in specific environmental niches.

Gene Ontology
Function: cell adhesion; pilus

Protein: Uncharacterized fimbrial-like protein YadM (yadM, b0138, UniProt P37018)